testosterone
Type: small molecule
Organism: Homo sapiens
Identifier: CHEBI:17347

Targets:
testosterone (small molecule) up-regulates the activity of AR by chemical activation. PMID 15861399
testosterone (small molecule) up-regulates the activity of SRD5A1 by chemical activation. PMID 15861399
testosterone (small molecule) up-regulates the quantity of 17beta-estradiol (small molecule) as its precursor. PMID 27702664